Organism: Mus musculus
Source: miRTarBase
Content: experimentally tested microRNA to target interactions; genes are those of the organism named

Weak evidence from HITS-CLIP, PMID 19536157 (2):
Pak6, Tacr1

Weak evidence from HITS-CLIP, PMID 21258322 (7):
Mrc2, Six2, Slc25a16, A130010J15Rik, Acp3, Ap3s2, Agl

Weak evidence from HITS-CLIP, PMID 23597149 (3):
- Aptx (aprataxin)
- Pax1 (paired box 1)
- St8sia3 (ST8 alpha-N-acetyl-neuraminide alpha-2,8-sialyltransferase 3)

Weak evidence from HITS-CLIP, PMID 25083871 (3):
- Fbxl14 (F-box and leucine-rich repeat protein 14)
- Fndc1 (fibronectin type III domain containing 1)
- Wdr5 (WD repeat domain 5)

microRNA: mmu-miR-3062-5p
